# Pnpla8 (Calcium-independent phospholipase A2-gamma, Q8K1N1), Mus musculus

Lipid metabolism enzyme curated in SwissLipids (SLP:000000594). Curated reactions: 1.

1. 1-hexadecanoyl-2-(5Z,8Z,11Z,14Z-eicosatetraenoyl)-sn-glycero-3-phosphocholine + H2O => 2-(5Z,8Z,11Z,14Z-eicosatetraenoyl)-sn-glycero-3-phosphocholine + hexadecanoate + H+ (RHEA:40572)